Small-molecule drug repurposing to target DNA damage repair and response pathways
Small-molecule drug repurposing to target DNA damage repair and response pathways. Jacqueline A. Brinkman, et al. Semin Cancer Biol. ;68:230-241. PMC7483256, F2

Targeting DNA base damage and single strand break repair pathways. Through oncogenic stress, chemotherapy and radiation can induce misincorporation, base damage and single-strand breaks (SSBs); these are also common lesions that arise due to normal cell metabolism and proliferation. The anticipated toxicity of agents that block base, nucleotide, or single-strand repair pathways may limit repurposing opportunities, but some examples are reported. A. The mismatch repair (MMR) pathway finds and corrects misincorporation errors. After detection by Mut proteins, the leading strand is excised by Exo1. DNA polymerase delta and Ligase 1 complete the repair. Baicalein and triamterene bind to mismatch sites, leading to frustrated repair and DNA double strand breaks (DSBs). B. Nucleotide excision repair (NER) removes bulky adducts in DNA. This pathway is divided in two arms: global genome nucleotide excision repair (GG-BER), which recognizes lesions anywhere in the genome requiring XPC-Rad23 complexes and the DNA damage binding proteins (DDB1/2), while transcription coupled nucleotide excision repair (TC-NER) recognizes lesions in actively transcribed genes initiated via stalled RNA polymerase and the CS proteins, CSA and CSB. These two pathways differ in damage recognition but share the same process in lesion incision, repair, and ligation. Next, transcription factor II H (TFIH) and its subunit are recruited to the damage site and unwind DNA. Dual incision via the XPF-ERCC1 heterodimer removes damage containing single strand oligonucleotides. DNA polymerases repair the damaged DNA using the undamaged strand as a template then DNA ligase seals the nicks to complete NER. Spironolactone is able to direct TFIH to degradation and thus inhibit NER. C. Interstrand crosslinks (ICLs) in quiescent cells can be recognized and repaired by NER, directly leading to DSBs that may be repaired by end-joining pathways. ICLs in S phase lead to stalled replication forks. Binding of the FANCM protein complex recruits and activates the Fanconi anemia (FA) core complex. EME1 and FAN1 endonucleases mediate ICL incision, promoting DSB repair by homologous recombination (HR). Defects in ICL repair displayed by repurposed drugs are linked to targeting the FA pathway.

Automatic matches of the figure's words to Homo sapiens gene names (unchecked): MSH2, MSH6, MLH1, PMS2, LIG1, EXO1, PCNA, XPC, DDB2, DDB1, ERCC1, XPA, POLE, LIG3, FANCM, FAAP24, FAN1, FANCI, RAD51, MUS81
